Caption: Schematic representations of GA biosynthesis (A) and signal (B) pathways (; ; ). (A) GGDP, CDP, and cat represent geranylgeranyl diphosphate, ent-copalyl diphosphate, and catabolite, respectively. CPS, KS, KO, and KAO represent ent-copalyl diphosphate synthase, ent-kaurene synthase, ent-kaurene oxidase, and ent-kaurenoic acid oxidase, respectively. GA13ox, GA20ox, GA3ox, and GA2ox represent GA13-oxidases, GA20-oxidases, GA3-oxidases, and GA2-oxidases, respectively. CPS, KS, KO, KAO, GA13ox, GA20ox, and GA3ox are the key enzymes in GA biosynthetic pathway. GA2ox is GA deactivated enzyme. Enzymes locate in plastid, endoplasmic reticulum, and cytosol using pink font, green font, and blue font, respectively. Bioactive metabolic products (GA1 and GA4) use red font. The remaining metabolic products use black font. (B) When bioactive GAs are exhausted or limited, DELLAs (consisting of the following proteins: GA-INSENSITIVE, GAI; REPRESSOR OF GA1-3, RGA; RGA-LIKE1, RGL1; RGL2 and RGL3; GRAS-domain proteins) interact with transcription factors (TFs) inhibiting expression of corresponding downstream genes and therefore growth. When endogenous GA concentration is increased, a complex of GA-INSENSITIVE DWARF1 (GID1; the GA receptor)-GA-DELLA is formed. Then, the complex is recognized by the F-box proteins, leading to degradation of DELLA by ubiquitin-26S proteasome system and thus releasing the growth inhibition. GID1 and DELLAs are the core components of GA signal pathway. The orange circles represent F-box proteins, such as SLEEPY1 (SLY1).
Paper: Effects of gibberellins on important agronomic traits of horticultural plants. Xiaojia Zhang, et al. Front Plant Sci. 2022;13:978223. PMC9578688, F1
Pathway figure: Gibberellins on important agronomic traits of horticultural plants
